MNXR118463: ADAR1

Reaction: a hypoxanthine in double-stranded RNA (MNXM114625) + NH4(+) (MNXM729302) = an adenine in double-stranded RNA (MNXM114639) + H(+) (MNXM1) + H2O (WATER)
Mass and charge balanced.
EC numbers: 3.5.4.37 (double-stranded RNA adenine deaminase)

The same reaction in each source database:
- MetaCyc RXN-13992 (ADAR1; ADAR2; bADAR1a; double-stranded RNA(adenine) aminohydrolase; hADAR1a): H+ + an adenine in double-stranded RNA + H2O => a hypoxanthine in double-stranded RNA + ammonium
